Organism: Homo sapiens
Source: Vesiclepedia, tissue

Members (167):
- A2M, ACSS2, ACTA1, ACTB, ACTBL2, ACTN1, ACTN4, ACTR1A, ACTR3, AHCY, AHSG, ALB, ALDH16A1, ALDOA, ANO2, ANXA1, ANXA2, AP2A1, AP2A2, AQR, ARG1, ATP1A1, BNIP5, BSG, C1R, C1S, C3, CAGE1, CATSPER4, CCN1, CCT3, CCT4, CCT5, CCT7, CCT8, CD99, CIMIP6, CLTC, CLU, COPB1, COPB2, CPN2, CST3, CSTA, CUBN, CUL3, DCD, DHX9, DSC1, DSG1
- DSP, ECSCR, EEF1A1, EEF1G, EEF2, EIF4A1, ENO1, FARSA, FBLN1, FBLN7, FILIP1, FKBP5, FLG, FLG2, FLNA, FLOT2, FLT1, FN1, FNBP1L, GAPDH, GC, GFAP, H1-1, HNRNPA1, HRNR, HSP90AA1, HSP90AB1, HSP90B1, HSPA1B, HSPA8, HSPA9, HTRA1, ICAM1, ITPKB, JUP, KIF11, KPNB1, LAP3, LGALS3BP, LOXL2, LTF, LYZ, MARS1, MSN, MVP, MX1, NOTCH3, NT5E, P2RX4, PAFAH1B1
- PAH, PAICS, PATJ, PDCD6IP, PDE8A, PGK1, PHGDH, PKM, PLCB4, PRDX2, PSMC5, PSMC6, PSMD2, PSMD7, PTPN13, PYGB, RAB21, RACK1, RAN, RPL10A, RPL3, RPL4, RPL7, RPL7A, RPL8, RPLP0, RPS11, RPS27A, RPS3, RPS4X, RPS6, RPSA, RTN4, RUVBL1, RUVBL2, S100A8, SERPINA1, SERPINB12, SHMT2, SRSF1, TBC1D1, TF, TGFBI, TGM2, TGM3, THBS1, TKT, TNC, TNRC6A, TSPAN3
- TUBA1C, TUBA8, TUBAL3, TUBB, TUBB2A, TUBB4B, TUBB6, TXLNA, UGP2, UMOD, VASP, VCP, VIM, WDR1, XRCC5, YBX1, ZNF132

Category: Renal proximal tubule cells